# protein PET100, fungi type
KEGG ortholog K18187
Symbol: PET100F

Genes in model organisms:
Saccharomyces cerevisiae (budding yeast): PET100
Arabidopsis thaliana (thale cress): AT1G52825, AT4G14615
Oryza sativa japonica (Japanese rice): 4342569
